Ankrah2021 - Genome scale metabolic model of Drosophila gut microbe Lactobacillus brevis (BioModels MODEL2002040005): Cell Envelope Biosynthesis
Organism: Levilactobacillus brevis
1 reaction and 1 gene.

reaction | equation | compartment | EC | gene rule | PMID
ALAALAr: D-alanine-D-alanine ligase (reversible) | 2 D-Alanine + ATP ⇌ ADP + D-Alanyl-D-alanine + H+ + Phosphate | cytoplasm | 6.3.2.4 | LbDm2_0658 | -